MNXR204712: reaction in the MetaNetX namespace

Reaction: hexadecanoate (MNXM108) + acyl carrier protein (MNXM1563620) = Palmitoyl-ACP (n-C16:0ACP) (MNXM1564055) + H2O (WATER)
Not balanced or not checked.
Compounds:
- hexadecanoate (MNXM108; chebi:7896), C16H31O2, charge -1, SMILES CCCCCCCCCCCCCCCC(=O)[O-]
- acyl carrier protein (MNXM1563620; vmhM:ACP), H4S*, charge 0, SMILES [H]S[*]([H])([H])[H]
- Palmitoyl-ACP (n-C16:0ACP) (MNXM1564055; vmhM:palmACP), C16H31OS*, charge 0, SMILES [*]SC(=O)CCCCCCCCCCCCCCC
- H2O (WATER; mnx:WATER), H2O, charge 0, SMILES [H]O[H]

The same reaction in each source database:
- VMH FA160ACPH: Water + Palmitoyl-ACP (n-C16:0ACP) => h + acyl carrier protein + Hexadecanoate (n-C16:0)
